Organism: Homo sapiens
Source: PhosphoSitePlus kinase-substrate dataset
Notation: residue and position, then seven residues on each side, with modifiable residues in lower case

Substrates (1):
- ARPP19 (cAMP regulated phosphoprotein 19): S46 KGQKYFDsGDYNMAK in Endosulfine (in vivo and in vitro)

Kinase: MAST3 (microtubule associated serine/threonine kinase 3)
